Combinatorial perturbation and multiple input–multiple output (MIMO) models
Models from experiments: combinatorial drug perturbations of cancer cells. Sven Nelander, et al. Mol Syst Biol. 2008;4:216-216. PMC2564730, F1

Combinatorial perturbation and multiple input–multiple output (MIMO) models. Upper left: intuitive view of perturbations and their points of action. Small inhibitory RNAs alter gene expression; natural protein ligands and small compounds act, e.g., on receptors, transporters or enzymes. Genetic alterations have diverse functional effects. Perturbations can be natural or investigational. Observations (readouts) typically focus on a phenotype of interest, such as growth or differentiation, and on observation points that are both practical and informative, such as transcripts, protein levels or covalent modifications, e.g. phosphorylation. Upper right: MIMO model. All key system variables are represented as real number variables, the combinatorial perturbations ui as well as their targets, internal variables, observation points and phenotypic outputs yi. Inputs (upper layer, squares) affect the different dynamical variables of the system (circles), some of which can be observed (lower layer, squares). The model represents a processing system that relates the input to the output through the interacting dynamical variables. Representation of coupled perturbations (nonlinear effects) is a key requirement of the modeling method. When rate equations are linear (lower left), perturbation effects will combine additively. However, in a well-parameterized system with nonlinear transfer functions (lower right), epistasis effects will arise, and downstream effects depend on pathway organization. Below: uses of a derived MIMO model. When inputs and outputs are known, a model can be used to infer the internal mechanism of the system (Interpretation). When the inputs and the system are known, the model can be used to predict a response (Prediction). When the system and the desired output are known, the model can serve to design optimal modes of control (Control).
